MNXR172617: reaction in the MetaNetX namespace

Reaction: octanoyl-CoA (MNXM1093479) + Diglucosylglycerate (MNXM1100053) = Octanoyl-diglucosylglycerate (MNXM1100052) + CoA (MNXM727276)
Not balanced or not checked.
Compounds:
- octanoyl-CoA (MNXM1093479; chebi:57386), C29H46N7O17P3S, charge -4, SMILES CCCCCCCC(=O)SCCNC(=O)CCNC(=O)[C@H](O)C(C)(C)COP(=O)([O-])OP(=O)([O-])OC[C@H]1O[C@@H](N2C=NC3=C2N=CN=C3N)[C@H](O)[C@@H]1OP(=O)([O-])[O-]
- Diglucosylglycerate (MNXM1100053; sabiorkM:30687)
- Octanoyl-diglucosylglycerate (MNXM1100052; sabiorkM:30686)
- CoA (MNXM727276; chebi:57287), C21H32N7O16P3S, charge -4, SMILES CC(C)(COP(=O)([O-])OP(=O)([O-])OC[C@H]1O[C@@H](N2C=NC3=C2N=CN=C3N)[C@H](O)[C@@H]1OP(=O)([O-])[O-])[C@@H](O)C(=O)NCCC(=O)NCCS
EC numbers: 2.3.1

The same reaction in each source database:
- SABIO-RK 14793: Octanoyl-CoA + Diglucosylglycerate = Coenzyme A + Octanoyl-diglucosylglycerate
